IFT172: pathway-derived functional interactions
Reactome functional interaction network. Organism: Homo sapiens.

- IFT172 acts on [activation] GLI1, GLI2, GLI3, SUFU.
- IFT172 is functionally linked, without direction, to [same complex, shared input] CLUAP1, DYNC2H1, DYNC2I1, DYNC2I2, DYNC2LI1, DYNLL1, DYNLL2, DYNLRB1, DYNLRB2, IFT122, IFT140, IFT20, IFT22, IFT25, IFT27, IFT43, IFT46, IFT52, IFT56, IFT57, IFT70B, IFT74, IFT80, IFT81, IFT88, KIF3A, KIF3B, KIF3C, KIFAP3, TRAF3IP1, TTC21B, WDR19, WDR35.
- IFT172 is functionally linked, without direction, to [same reaction] FUZ, INTU, KIF7, MKS1, OFD1, RPGRIP1L.